Non-Coding RNAs Delivery by Small Extracellular Vesicles and Their Applications in Ovarian Cancer
Non-Coding RNAs Delivery by Small Extracellular Vesicles and Their Applications in Ovarian Cancer. Mu Liu, et al. Front Bioeng Biotechnol. 2022;10:876151. PMC9161355, F1

The biogenesis and cellular-uptake of extracellular vesicles. Microvesicles are released directly from the plasma membrane via outward budding. The biogenesis of exosomes follows the endocytic-exocytic pathway, inward budding from the plasma membrane to form early endosomes. Late endosomal membrane invagination results in the loading of cytosolic proteins/RNAs, which further forms the exosomal precursor–intraluminal vesicles (ILVs) in multivesicular bodies (MVBs). Exosomes are then secreted into the extracellular space after fusion with the plasma membrane via an ESCRT-dependent or ESCRT-independent pathway. Exosomes can be taken up by recipient cells through endocytosis, direct fusion, or binding to surface proteins, causing the transfer of oncogenic cargoes, and changing the biological behaviors of recipient cells. A multitude of non-coding RNA species (e.g., miRNAs, circRNAs, lncRNAs) are contained in exosome. The roles of exosomes in ovarian cancer are also shown. ESCRT, endosomal sorting complex required for transport; MHC, major histocompatibility complex; miRNA, microRNA; circRNA, circular RNA; lncRNA, long non-coding RNA.

Candidate Homo sapiens genes, from OCR of the figure and alias matching: CD63, CD9, CD82, CD81
